Reactions of EC class 3.4.11 outside named pathways (BKMS-react)

1. L-tryptophanamide + H2O = L-tryptophan + NH3
   enzyme: tryptophanyl aminopeptidase (EC 3.4.11.17)
   note: natural substrates
   ids: KEGG R00682; MetaCyc TRYPTOPHANAMIDASE-RXN; BRENDA BR22701
2. L-Ala-Gly + H2O = L-Ala + Gly
   enzyme: leucyl aminopeptidase (EC 3.4.11.1); bacterial leucyl aminopeptidase (EC 3.4.11.10); cytosol alanyl aminopeptidase (EC 3.4.11.14); membrane alanyl aminopeptidase (EC 3.4.11.2); aminopeptidase I (EC 3.4.11.22)
   note: This reaction is needed because automated instantiation of this case fails for the generic version |FRAME: 3.4.13.18-RXN|.; natural substrates
   ids: MetaCyc RXN0-6977; SABIO-RK 13002; BRENDA BS14593
3. L-Ala-L-Leu + H2O = L-Ala + L-Leu
   enzyme: leucyl aminopeptidase (EC 3.4.11.1); cytosol alanyl aminopeptidase (EC 3.4.11.14); aminopeptidase I (EC 3.4.11.22); PepB aminopeptidase (EC 3.4.11.23)
   note: This reaction is needed because automated instantiation of this case fails for the generic version |FRAME: 3.4.13.18-RXN|.; natural substrates
   ids: MetaCyc RXN0-6979; BRENDA BS14594
4. Gly-Pro + H2O = Glycine + proline
   enzyme: Xaa-Pro aminopeptidase (EC 3.4.11.9)
   note: This reaction is needed because automated instantiation of this case fails for the generic version |FRAME: 3.4.13.18-RXN|.; natural substrates
   ids: MetaCyc RXN0-6988; SABIO-RK 12810; BRENDA BS17158
5. Asp-Phe + H2O = Asp + Phe
   enzyme: leucyl aminopeptidase (EC 3.4.11.1); Xaa-Trp aminopeptidase (EC 3.4.11.16); PepB aminopeptidase (EC 3.4.11.23)
   note: natural substrates
   ids: MetaCyc RXN-21570; BRENDA BS358882
6. Ala-Asp + H2O = Ala + Asp
   enzyme: cytosol alanyl aminopeptidase (EC 3.4.11.14)
   note: This reaction is needed because automated instantiation of this case fails for the generic version |FRAME: 3.4.13.18-RXN|.; natural substrates
   ids: MetaCyc RXN0-6975; BRENDA BS361375
7. alpha-L-glutamyl-L-glutamic acid + H2O = L-Glu + L-Glu
   enzyme: glutamyl aminopeptidase (EC 3.4.11.7)
   note: natural substrates
   ids: MetaCyc 3.4.13.7-RXN; BRENDA BS361744
8. dipeptides + H2O = amino acids
   enzyme: membrane alanyl aminopeptidase (EC 3.4.11.2)
   note: natural substrates, generic
   ids: MetaCyc 3.4.13.17-RXN; BRENDA BS36253
9. angiotensin II + H2O = aspartic acid + angiotensin III
   enzyme: leucyl aminopeptidase (EC 3.4.11.1); aspartyl aminopeptidase (EC 3.4.11.21); glutamyl aminopeptidase (EC 3.4.11.7)
   note: natural substrates
   ids: MetaCyc RXN-21987; SABIO-RK 12820; BRENDA BS36340,BS393935
10. protein + H2O = peptides
   enzyme:  (EC 3.4.11)
   note: natural substrates, generic, protein
   ids: MetaCyc 3.4.21.10-RXN,3.4.21.100-RXN,3.4.21.102-RXN,3.4.21.106-RXN,3.4.21.107-RXN,3.4.21.108-RXN,3.4.21.112-RXN,3.4.21.117-RXN,3.4.21.118-RXN,3.4.21.12-RXN,3.4.21.19-RXN,3.4.21.20-RXN,3.4.21.25-RXN,3.4.21.26-RXN,3.4.21.34-RXN,3.4.21.35-RXN,3.4.21.36-RXN,3.4.21.37-RXN,3.4.21.39-RXN,3.4.21.48-RXN,3.4.21.49-RXN,3.4.21.50-RXN,3.4.21.57-RXN,3.4.21.59-RXN,3.4.21.61-RXN,3.4.21.62-RXN,3.4.21.63-RXN,3.4.21.64-RXN,3.4.21.65-RXN,3.4.21.66-RXN,3.4.21.67-RXN,3.4.21.70-RXN,3.4.21.71-RXN,3.4.21.76-RXN,3.4.21.78-RXN,3.4.21.79-RXN,3.4.21.80-RXN,3.4.21.81-RXN,3.4.21.82-RXN,3.4.21.87-RXN,3.4.21.90-RXN,3.4.21.91-RXN,3.4.21.93-RXN,3.4.21.94-RXN,3.4.21.96-RXN,3.4.21.97-RXN,3.4.21.99-RXN,3.4.22.1-RXN,3.4.22.10-RXN,3.4.22.15-RXN,3.4.22.16-RXN,3.4.22.17-RXN,3.4.22.2-RXN,3.4.22.27-RXN,3.4.22.3-RXN,3.4.22.30-RXN,3.4.22.31-RXN,3.4.22.32-RXN,3.4.22.33-RXN,3.4.22.34-RXN,3.4.22.35-RXN,3.4.22.37-RXN,3.4.22.38-RXN,3.4.22.39-RXN,3.4.22.41-RXN,3.4.22.42-RXN,3.4.22.43-RXN,3.4.22.44-RXN,3.4.22.46-RXN,3.4.22.50-RXN,3.4.22.51-RXN,3.4.22.6-RXN,3.4.22.67-RXN,3.4.22.7-RXN,3.4.22.8-RXN,3.4.23.1-RXN,3.4.23.12-RXN,3.4.23.16-RXN,3.4.23.18-RXN,3.4.23.19-RXN,3.4.23.2-RXN,3.4.23.20-RXN,3.4.23.21-RXN,3.4.23.22-RXN,3.4.23.23-RXN,3.4.23.24-RXN,3.4.23.25-RXN,3.4.23.26-RXN,3.4.23.27-RXN,3.4.23.28-RXN,3.4.23.29-RXN,3.4.23.3-RXN,3.4.23.30-RXN,3.4.23.31-RXN,3.4.23.32-RXN,3.4.23.34-RXN,3.4.23.40-RXN,3.4.23.41-RXN,3.4.23.42-RXN,3.4.23.44-RXN,3.4.23.5-RXN,3.4.24.1-RXN,3.4.24.11-RXN,3.4.24.12-RXN,3.4.24.15-RXN,3.4.24.17-RXN,3.4.24.18-RXN,3.4.24.20-RXN,3.4.24.21-RXN,3.4.24.22-RXN,3.4.24.23-RXN,3.4.24.24-RXN,3.4.24.25-RXN,3.4.24.27-RXN,3.4.24.28-RXN,3.4.24.29-RXN,3.4.24.30-RXN,3.4.24.31-RXN,3.4.24.33-RXN,3.4.24.34-RXN,3.4.24.35-RXN,3.4.24.36-RXN,3.4.24.37-RXN,3.4.24.38-RXN,3.4.24.39-RXN,3.4.24.40-RXN,3.4.24.41-RXN,3.4.24.42-RXN,3.4.24.43-RXN,3.4.24.44-RXN,3.4.24.45-RXN,3.4.24.46-RXN,3.4.24.47-RXN,3.4.24.48-RXN,3.4.24.49-RXN,3.4.24.50-RXN,3.4.24.51-RXN,3.4.24.52-RXN,3.4.24.53-RXN,3.4.24.54-RXN,3.4.24.55-RXN,3.4.24.6-RXN,3.4.24.60-RXN,3.4.24.61-RXN,3.4.24.62-RXN,3.4.24.63-RXN,3.4.24.65-RXN,3.4.24.66-RXN,3.4.24.67-RXN,3.4.24.69-RXN,3.4.24.72-RXN,3.4.24.73-RXN,3.4.24.74-RXN,3.4.24.76-RXN,3.4.24.77-RXN,3.4.24.83-RXN,3.4.25.1-RXN,RXN-11694,RXN-11699,RXN-12014,RXN-12015,RXN-12018,RXN0-3182,RXN0-3221,RXN0-5103,RXN0-5195; BRENDA BS365037
11. Met-Ala + H2O = Met + Ala
   enzyme: methionyl aminopeptidase (EC 3.4.11.18)
   note: This reaction is needed because automated instantiation of this case fails for the generic version |FRAME: 3.4.13.18-RXN|.; natural substrates, generic
   ids: MetaCyc RXN0-6985; BRENDA BS37028
12. beta-homoVal-beta-homoAla-beta-homoLeu + H2O = beta-homoVal + beta-homoAla-beta-homoLeu
   enzyme: beta-peptidyl aminopeptidase (EC 3.4.11.25)
   note: natural substrates
   ids: MetaCyc RXN-12323; BRENDA BS411779
13. Asp-Leu + H2O = Asp + Leu
   enzyme: leucyl aminopeptidase (EC 3.4.11.1); PepB aminopeptidase (EC 3.4.11.23)
   note: natural substrates
   ids: SABIO-RK 13274; BRENDA BS358910
14. Cys-Leu + H2O = Cys + Leu
   enzyme: leucyl aminopeptidase (EC 3.4.11.1); PepB aminopeptidase (EC 3.4.11.23)
   note: natural substrates
   ids: SABIO-RK 15395; BRENDA BS358915
15. Leu-Cys + H2O = Leu + Cys
   enzyme: leucyl aminopeptidase (EC 3.4.11.1); PepB aminopeptidase (EC 3.4.11.23)
   note: natural substrates
   ids: SABIO-RK 15396; BRENDA BS358931
16. peptide with an N-terminal Xaa-L-proline + H2O = proteinogenic amino acid + peptide with an N-terminal L-proline + H+
   enzyme: leucyl aminopeptidase (EC 3.4.11.1); Xaa-Pro aminopeptidase (EC 3.4.11.9)
   note: natural substrates, generic, protein
   ids: MetaCyc 3.4.11.1-RXN,3.4.11.9-RXN
17. peptide with an N-terminal L-leucine + H2O = L-leucine + peptide
   enzyme: bacterial leucyl aminopeptidase (EC 3.4.11.10)
   note: natural substrates, generic, protein
   ids: MetaCyc 3.4.11.10-RXN
18. peptide with an N-terminal L-amino acid + H2O = proteinogenic amino acid + peptide
   enzyme: Clostridial aminopeptidase (EC 3.4.11.13); aminopeptidase I (EC 3.4.11.22)
   note: natural substrates, generic, protein
   ids: MetaCyc 3.4.11.13-RXN
19. peptide with an N-terminal Xaa-Trp dipeptide + H2O = proteinogenic amino acid + peptide with an N-terminal L-tryptophan + H+
   enzyme: Xaa-Trp aminopeptidase (EC 3.4.11.16)
   note: natural substrates, generic, protein
   ids: MetaCyc 3.4.11.16-RXN
20. peptide with an N-terminal L-tryptophan + H2O = L-tryptophan + peptide
   enzyme: tryptophanyl aminopeptidase (EC 3.4.11.17)
   note: natural substrates, generic, protein
   ids: MetaCyc 3.4.11.17-RXN
21. peptide with an N-terminal L-methionine + H2O = L-methionine + peptide
   enzyme: methionyl aminopeptidase (EC 3.4.11.18)
   note: natural substrates, generic, protein
   ids: MetaCyc 3.4.11.18-RXN
22. peptide with an N-terminal D-amino acid + H2O = D-amino acid + peptide
   enzyme: D-stereospecific aminopeptidase (EC 3.4.11.19)
   note: natural substrates, generic, protein
   ids: MetaCyc 3.4.11.19-RXN
23. peptide with an N-terminal L-alanine + H2O = L-alanine + peptide
   enzyme: cytosol alanyl aminopeptidase (EC 3.4.11.14); membrane alanyl aminopeptidase (EC 3.4.11.2)
   note: natural substrates, generic, protein
   ids: MetaCyc 3.4.11.2-RXN
24. aminopeptidase Ey substrate + H2O = proteinogenic amino acid + peptide
   enzyme: aminopeptidase Ey (EC 3.4.11.20)
   note: natural substrates, generic, protein
   ids: MetaCyc 3.4.11.20-RXN
25. peptide with an N-terminal L-aspartate + H2O = L-aspartate + peptide
   enzyme: aspartyl aminopeptidase (EC 3.4.11.21)
   note: natural substrates, generic, protein
   ids: MetaCyc 3.4.11.21-RXN
26. aminopeptidase S substrate + H2O = proteinogenic amino acid + peptide
   enzyme: aminopeptidase S (EC 3.4.11.24)
   note: natural substrates, generic, protein
   ids: MetaCyc 3.4.11.24-RXN
27. peptide with an N-terminal L-cysteine + H2O = L-cysteine + peptide
   enzyme: cystinyl aminopeptidase (EC 3.4.11.3)
   note: natural substrates, generic, protein
   ids: MetaCyc 3.4.11.3-RXN
28. tripeptide + H2O = proteinogenic amino acid + dipeptide
   enzyme: tripeptide aminopeptidase (EC 3.4.11.4)
   note: natural substrates, generic, protein
   ids: MetaCyc 3.4.11.4-RXN
29. peptide with an N-terminal L-proline + H2O = L-proline + peptide
   enzyme: prolyl aminopeptidase (EC 3.4.11.5)
   note: natural substrates, generic, protein
   ids: MetaCyc 3.4.11.5-RXN
30. peptide with an N-terminal L-arginine + H2O = L-arginine + peptide
   enzyme: aminopeptidase B (EC 3.4.11.6)
   note: natural substrates, generic, protein
   ids: MetaCyc 3.4.11.6-RXN
31. [protein] with an N-terminal L-glutamate + H2O = L-glutamate + peptide
   enzyme: glutamyl aminopeptidase (EC 3.4.11.7)
   note: natural substrates, generic, protein
   ids: MetaCyc 3.4.11.7-RXN
32. MPP-processed mitochondrial protein + H2O = fully-processed mitochondrial protein + peptide
   enzyme: intermediate cleaving peptidase 55 (EC 3.4.11.26)
   note: natural substrates, generic, protein
   ids: MetaCyc RXN-12488
33. peptide with an N-terminal L-lysine + H2O = L-lysine + peptide
   enzyme: aminopeptidase Y (EC 3.4.11.15); aminopeptidase B (EC 3.4.11.6)
   note: natural substrates, generic, protein
   ids: MetaCyc RXN-18719
34. [protein] with an N-terminal L-arginine + H2O = L-arginine + peptide
   enzyme:  (EC 3.4.11)
   note: natural substrates, generic, protein
   ids: MetaCyc RXN0-3261
35. exoaminopeptidase substrate + H2O = peptide + proteinogenic amino acid + H+
   enzyme:  (EC 3.4.11)
   note: natural substrates, generic, protein
   ids: MetaCyc RXN0-5051
36. aminopeptidase substrate + H2O = peptide + proteinogenic amino acid + H+
   enzyme:  (EC 3.4.11)
   note: natural substrates, generic, protein
   ids: MetaCyc RXN0-5052
37. PepB aminopeptidase substrate + H2O = proteinogenic amino acid + peptide
   enzyme: PepB aminopeptidase (EC 3.4.11.23)
   note: natural substrates, generic, protein
   ids: MetaCyc RXN0-5204
38. Leu-Ile + H2O = Leu + Ile
   enzyme: bacterial leucyl aminopeptidase (EC 3.4.11.10); PepB aminopeptidase (EC 3.4.11.23)
   note: natural substrates
   ids: BRENDA BS64755
39. angiotensin III + H2O = angiotensin IV + Arg
   enzyme: membrane alanyl aminopeptidase (EC 3.4.11.2); glutamyl aminopeptidase (EC 3.4.11.7)
   note: natural substrates
   ids: BRENDA BS380470
40. Leu-enkephalin + H2O = Leu + enkephalin
   enzyme: Xaa-Trp aminopeptidase (EC 3.4.11.16); membrane alanyl aminopeptidase (EC 3.4.11.2); cystinyl aminopeptidase (EC 3.4.11.3)
   note: natural substrates
   ids: BRENDA BS358901
41. kallidin + H2O = Leu + bradykinin
   enzyme: leucyl aminopeptidase (EC 3.4.11.1)
   note: natural substrates
   ids: BRENDA BS364752
42. N-Formyl-Met-Leu-Phe + H2O = N-Formyl-Met + Leu-Phe
   enzyme: aminopeptidase Ey (EC 3.4.11.20)
   note: natural substrates
   ids: BRENDA BS15158
43. vasopressin + H2O = hydrolyzed vasopressin
   enzyme: cystinyl aminopeptidase (EC 3.4.11.3)
   note: natural substrates
   ids: BRENDA BS36263
44. Xaa-peptide + H2O = Xaa + peptide
   enzyme: PepB aminopeptidase (EC 3.4.11.23)
   note: natural substrates, generic
   ids: BRENDA BS358905
45. Glu-Leu + H2O = Glu + Leu
   enzyme: leucyl aminopeptidase (EC 3.4.11.1); PepB aminopeptidase (EC 3.4.11.23)
   note: natural substrates
   ids: BRENDA BS358911
46. N6-(2-aminobenzoyl)-L-Lys-L-Pro-L-Pro-4-nitroanilide + H2O = N6-(2-aminobenzoyl)-L-Lys + Pro-Pro-4-nitroanilide
   enzyme: Xaa-Pro aminopeptidase (EC 3.4.11.9)
   note: natural substrates
   ids: BRENDA BS448804
47. Tyr-Ser-Pro-Nfs1 + H2O = Nfs1 + Tyr-Ser-Pro
   enzyme: intermediate cleaving peptidase 55 (EC 3.4.11.26)
   note: natural substrates
   ids: BRENDA BS413641
48. Asn-Leu + H2O = Asn + Leu
   enzyme: leucyl aminopeptidase (EC 3.4.11.1); PepB aminopeptidase (EC 3.4.11.23)
   note: natural substrates
   ids: BRENDA BS358916
49. Leu-His + H2O = Leu + His
   enzyme: PepB aminopeptidase (EC 3.4.11.23)
   note: natural substrates
   ids: BRENDA BS358933
50. Leu-Xaa + H2O = Leu + Xaa
   enzyme: PepB aminopeptidase (EC 3.4.11.23)
   note: natural substrates, generic
   ids: BRENDA BS358926
51. Met-peptide + H2O = Met + peptide
   enzyme: methionyl aminopeptidase (EC 3.4.11.18)
   note: natural substrates, generic
   ids: BRENDA BS370600
52. Met-Lys-bradykinin + H2O = Met + Lys + bradykinin
   enzyme: cytosol alanyl aminopeptidase (EC 3.4.11.14); membrane alanyl aminopeptidase (EC 3.4.11.2)
   note: natural substrates
   ids: BRENDA BS361363
53. Met-enkephalin + H2O = Met + enkephalin
   enzyme: membrane alanyl aminopeptidase (EC 3.4.11.2)
   note: natural substrates
   ids: BRENDA BS380655
54. Ser-Leu + H2O = Ser + Leu
   enzyme: leucyl aminopeptidase (EC 3.4.11.1); PepB aminopeptidase (EC 3.4.11.23)
   note: natural substrates
   ids: BRENDA BS358923
55. Asp-Xaa + H2O = Asp + Xaa
   enzyme: aspartyl aminopeptidase (EC 3.4.11.21); PepB aminopeptidase (EC 3.4.11.23)
   note: natural substrates, generic
   ids: BRENDA BS358906
56. angiotensin + H2O = Asp + des-Asp-angiotensin
   enzyme: aspartyl aminopeptidase (EC 3.4.11.21)
   note: natural substrates
   ids: BRENDA BS369793
57. aspartyl peptides + H2O = Asp + des-Asp-angiotensin
   enzyme: aspartyl aminopeptidase (EC 3.4.11.21)
   note: natural substrates, generic
   ids: BRENDA BS369794